Organism: Bacillus subtilis 168
Source: SubtiWiki

Genes in order:
1. cotJA (BSU_06890): unknown
2. cotJB (BSU_06900): unknown
3. cotJC (BSU_06910): putative manganese catalase
4. yesJ (BSU_06920): unknown
5. yesK (BSU_06930): unknown

Sigma factor: sigE
Activated by: spoIIID

Operon: cotJA to yesK operon
